OAS1: pathway-derived functional interactions
Reactome functional interaction network. Organism: Homo sapiens.

OAS1 is acted on by [expression control] STAT1, STAT2.